Reaction: UDP + NLc8Cer = UDP-alpha-D-galactose + nLc7Cer
Not balanced or not checked.

The same reaction in each source database:
- BiGG: H+ + UDP C9H11N2O12P2 + NLc8Cer = UDPgalactose + NLc7Cer

Names: UDP-GlcNAc:betaGal beta-1,3-N-acetylglucosaminyltransferase 3, Golgi apparatus
EC numbers: 2.4.1.-
Source identifiers: BiGG B3GNT315g_cho
MetaNetX MNXR153077
